Organism: Homo sapiens
Assembly: Heterodimer

Components:
- GTP (CHEBI:15996), 1 copy
- SRPRA (Signal recognition particle receptor subunit alpha, UniProt P08240), 1 copy
- SRPRB (Signal recognition particle receptor subunit beta, UniProt Q9Y5M8), 1 copy

Reactome: R-HSA-265092
PDB structures: 2fh5
Evidence: biological system reconstruction evidence by experimental evidence from mixed species used in manual assertion (ECO:0005543)
References: PMID 10859309

Complex: Signal recognition particle receptor complex
Complex Portal accession: CPX-630
Also called: SRP receptor; SR-alpha-SR-beta complex; Signal recognition particle receptor complex; SR complex; SRPR complex; SRalpha-SRbeta complex

Mediates the co-translational targeting of membrane and secretory proteins. The signal recognition particle (SRP) binds to 9-12 large hydrophobic residues that constitute the signal sequences of nascent proteins as they emerge from the exit tunnel of the ribosome. The resulting targeting complex, composed of the SRP and the ribosome-nascent chain complex, then docks with the Signal recognition particle receptor. This interaction catalyzes the GTP-dependent transfer of the nascent chain from SRP to the protein translocation apparatus in the ER membrane. Following GTP hydrolysis, the complex dissociates.

Properties: Transmembrane complex, both subunits of which contain GTPase domains. The N-terminal part of SRPRA is responsible for tethering SRPRA to the ER membrane bound SRPRB. The minimal binding domain of SRPRA, termed SRX, binds to the P loop and the switch regions of SRPRB-GTP and only binds to the GTP-bound form of the GTPase. SRPRB is a member of the Ras-GTPase superfamily closely related to Arf and Sar1, while SRX belongs to the SNARE-like superfamily with a fold also known as longin domain.

Gene Ontology: membrane (GO:0016020); GTPase activity (GO:0003924); signal recognition particle binding (GO:0005047); SRP-dependent cotranslational protein targeting to membrane, signal sequence recognition (GO:0006617); signal recognition particle receptor complex (GO:0005785)